Relations of Homo sapiens ADGRB3 in Comparative Toxicogenomics Database, through Pathway Commons
Pathway Commons computed the links between genes from records about chemicals. Many just mean that two genes share a chemical or a treatment in the cited papers.

ADGRB3 has its expression controlled by NOG [PMID 27188386].
ADGRB3 is affected by 4,4'-sulfonyldiphenol [PMID 31601247]; N-methyl-4-phenylpyridinium [PMID 24810058]; aristolochic acid A [PMID 33212167]; atrazine [PMID 22378314, 31315571]; benzene [PMID 20036648]; benzo[a]pyrene [PMID 27901495]; bisphenol A [PMID 31601247]; cyclosporin A [PMID 27989131]; cytarabine [PMID 21198554]; diallyl disulfide [PMID 36758788]; dorsomorphin [PMID 27188386]; lithium chloride [PMID 15711924]; rotenone [PMID 29955902]; trichostatin A [PMID 24935251]; valproic acid [PMID 23179753, 24383497, 24935251, 26272509, 27188386, 28001369]; vorinostat [PMID 27188386].